Reaction catalysed:
- isopentenyl diphosphate = dimethylallyl diphosphate
Rhea reactions: isopentenyl diphosphate = dimethylallyl diphosphate (RHEA:23284)
Cofactors recorded on its proteins: Mg(2+) (277), FMN (162), NADPH (162), Mn(2+) (94)
Pathways recorded on its proteins:
- Isoprenoid biosynthesis; dimethylallyl diphosphate biosynthesis; dimethylallyl diphosphate from isopentenyl diphosphate (118)
- Porphyrin-containing compound metabolism; chlorophyll biosynthesis (16)

Swiss-Prot proteins (280 in 270 organisms):
- Aeropyrum pernix (strain ATCC 700893 / DSM 11879 / JCM 9820 / NBRC 100138 / K1): fni (Q9YB30)
- Agromyces mediolanus (Corynebacterium mediolanum): idi (Q8KP37)
- Aliivibrio fischeri (strain ATCC 700601 / ES114) (Vibrio fischeri): idi (Q5E7U8)
- Aliivibrio fischeri (strain MJ11) (Vibrio fischeri): idi (B5F9P6)
- Arabidopsis thaliana (Mouse-ear cress): IPP1 (Q38929), IPP2 (Q42553)
- Archaeoglobus fulgidus (strain ATCC 49558 / DSM 4304 / JCM 9628 / NBRC 100126 / VC-16): fni (O27997)
- Aromatoleum aromaticum (strain DSM 19018 / LMG 30748 / EbN1) (Azoarcus sp. (strain EbN1)): idi1 (Q5P011), idi2 (Q5NWG5)
- Aspergillus fumigatus (strain ATCC MYA-4609 / CBS 101355 / FGSC A1100 / Af293) (Neosartorya fumigata): idi1 (Q4WM52)
- Bacillus anthracis: fni (Q81SX4)
- Bacillus anthracis (strain A0248): fni (C3P586)
- Bacillus anthracis (strain CDC 684 / NRRL 3495): fni (C3L9F9)
- Bacillus cereus (strain 03BB102): fni (C1EMZ6)
- Bacillus cereus (strain AH187): fni (B7HL09)
- Bacillus cereus (strain AH820): fni (B7JGY4)
- Bacillus cereus (strain ATCC 10987 / NRS 248): fni (Q73AZ6)
- Bacillus cereus (strain ATCC 14579 / DSM 31 / CCUG 7414 / JCM 2152 / NBRC 15305 / NCIMB 9373 / NCTC 2599 / NRRL B-3711): fni (Q81FS0)
- Bacillus cereus (strain B4264): fni (B7HHQ2)
- Bacillus cereus (strain G9842): fni (B7IP77)
- Bacillus cereus (strain Q1): fni (B9IVM2)
- Bacillus cereus (strain ZK / E33L): fni (Q63DN3)
- Bacillus cytotoxicus (strain DSM 22905 / CIP 110041 / 391-98 / NVH 391-98): fni (A7GN36)
- Bacillus licheniformis (strain ATCC 14580 / DSM 13 / JCM 2505 / CCUG 7422 / NBRC 12200 / NCIMB 9375 / NCTC 10341 / NRRL NRS-1264 / Gibson 46): fni (Q65I10)
- Bacillus mycoides (strain KBAB4) (Bacillus weihenstephanensis): fni (A9VMA7)
- Bacillus pumilus (strain SAFR-032): fni (A8FEM3)
- Bacillus subtilis (strain 168): fni (P50740)
- Bacillus thuringiensis (strain Al Hakam): fni (A0RBV4)
- Bacillus thuringiensis subsp. konkukian (strain 97-27): fni (Q6HL56)
- Bacillus velezensis (strain DSM 23117 / BGSC 10A6 / LMG 26770 / FZB42) (Bacillus amyloliquefaciens subsp. plantarum): fni (A7Z638)
- Bdellovibrio bacteriovorus (strain ATCC 15356 / DSM 50701 / NCIMB 9529 / HD100): fni (Q6MMK2)
- Borrelia garinii subsp. bavariensis (strain ATCC BAA-2496 / DSM 23469 / PBi) (Borreliella bavariensis): fni (Q660I6)
- Borreliella afzelii (strain PKo) (Borrelia afzelii): fni (Q0SMG9)
- Borreliella burgdorferi (strain ATCC 35210 / DSM 4680 / CIP 102532 / B31) (Borrelia burgdorferi): fni (O51627)
- Bos taurus (Bovine): IDI1 (Q1LZ95)
- Brevibacterium linens: idi (Q9KK75)
- Burkholderia multivorans (strain ATCC 17616 / 249): idi (A9AST0)
- Camptotheca acuminata (Happy tree): IPI1 (O48964), IPI2 (O48965)
- Candida albicans (strain SC5314 / ATCC MYA-2876) (Yeast): IDI1 (A0A1D8PLI2)
- Cannabis sativa (Hemp) (Marijuana): IDI (A0A7C9FSB8)
- Cereibacter sphaeroides (strain ATCC 17023 / DSM 158 / JCM 6121 / CCUG 31486 / LMG 2827 / NBRC 12203 / NCIMB 8253 / ATH 2.4.1.) (Rhodobacter sphaeroides): idi (Q9Z5D3)
- Cereibacter sphaeroides (strain ATCC 17025 / ATH 2.4.3) (Rhodobacter sphaeroides): idi (A4WRA6)
- Cereibacter sphaeroides (strain ATCC 17029 / ATH 2.4.9) (Rhodobacter sphaeroides): idi (A3PL07)
- Cereibacter sphaeroides (strain KD131 / KCTC 12085) (Rhodobacter sphaeroides): idi (B9KK15)
- Chlorobaculum parvum (strain DSM 263 / NCIMB 8327) (Chlorobium vibrioforme subsp. thiosulfatophilum): fni (B3QQG6)
- Chlorobaculum tepidum (strain ATCC 49652 / DSM 12025 / NBRC 103806 / TLS) (Chlorobium tepidum): fni (Q8KFR5)
- Chlorobium chlorochromatii (strain CaD3): fni (Q3AQM4)
- Chlorobium limicola (strain DSM 245 / NBRC 103803 / 6330): fni (B3EFC7)
- Chlorobium luteolum (strain DSM 273 / BCRC 81028 / 2530) (Pelodictyon luteolum): fni (Q3B213)
- Chlorobium phaeobacteroides (strain DSM 266 / SMG 266 / 2430): fni (A1BDG7)
- Chlorobium phaeovibrioides (strain DSM 265 / 1930) (Prosthecochloris vibrioformis (strain DSM 265)): fni (A4SGE6)
- Citrobacter freundii: idi (Q7X5H2)
- Citrobacter koseri (strain ATCC BAA-895 / CDC 4225-83 / SGSC4696): idi (A8AP95)
- Clarkia breweri (Fairy fans) (Eucharidium breweri): IPI1 (Q39472), IPI2 (Q39471)
- Clarkia xantiana (Gunsight clarkia): IPI2 (Q39664)
- Clavibacter michiganensis subsp. michiganensis (strain NCPPB 382): idi (A5CV36)
- Clavibacter sepedonicus (Clavibacter michiganensis subsp. sepedonicus): idi (B0RIB7)
- Corynebacterium diphtheriae (strain ATCC 700971 / NCTC 13129 / Biotype gravis): idi (P60923)
- Corynebacterium efficiens (strain DSM 44549 / YS-314 / AJ 12310 / JCM 11189 / NBRC 100395): idi (Q8FND7)
- Corynebacterium glutamicum (strain ATCC 13032 / DSM 20300 / JCM 1318 / BCRC 11384 / CCUG 27702 / LMG 3730 / NBRC 12168 / NCIMB 10025 / NRRL B-2784 / 534): idi (Q8NN99)
- Corynebacterium glutamicum (strain R): idi (A4QG13)
- Cronobacter sakazakii (strain ATCC BAA-894) (Enterobacter sakazakii): fni (A7MPA0)
- Cutibacterium acnes (strain DSM 16379 / KPA171202) (Propionibacterium acnes): idi (Q6A5Z1)
- Deinococcus radiodurans (strain ATCC 13939 / DSM 20539 / JCM 16871 / CCUG 27074 / LMG 4051 / NBRC 15346 / NCIMB 9279 / VKM B-1422 / R1): fni (Q9RVE2)
- Dictyostelium discoideum (Social amoeba): ipi (Q9NH02)
- Dinoroseobacter shibae (strain DSM 16493 / NCIMB 14021 / DFL 12): idi (A8LQ20)
- Enterobacter sp. (strain 638): idi (A4WE41)
- Enterococcus faecalis (strain ATCC 700802 / V583): fni (Q837E2)
- Escherichia coli (strain ATCC 8739 / DSM 1576 / NBRC 3972 / NCIMB 8545 / WDCM 00012 / Crooks): idi (B1ITB3)
- Escherichia coli (strain K12 / DH10B): idi (B1XEH6)
- Escherichia coli (strain K12 / MC4100 / BW2952): idi (C5A0G1)
- Escherichia coli (strain K12): idi (Q46822)
- Escherichia coli (strain SE11): idi (B6I722)
- Escherichia coli (strain SMS-3-5 / SECEC): idi (B1LR71)
- Escherichia coli (strain UTI89 / UPEC): idi (Q1R7E2)
- Escherichia coli O127:H6 (strain E2348/69 / EPEC): idi (B7UHT8)
- Escherichia coli O139:H28 (strain E24377A / ETEC): idi (A7ZQZ8)
- Escherichia coli O157:H7: idi (Q8XD58)
- Escherichia coli O157:H7 (strain EC4115 / EHEC): idi (B5YQ81)
- Escherichia coli O17:K52:H18 (strain UMN026 / ExPEC): idi (B7N7D3)
- Escherichia coli O1:K1 / APEC: idi (A1AF79)
- Escherichia coli O45:K1 (strain S88 / ExPEC): idi (B7MM76)
- Escherichia coli O6:H1 (strain CFT073 / ATCC 700928 / UPEC): idi (Q8FE75)
- Escherichia coli O6:K15:H31 (strain 536 / UPEC): idi (Q0TDW3)
- Escherichia coli O7:K1 (strain IAI39 / ExPEC): idi (B7NW30)
- Escherichia coli O8 (strain IAI1): idi (B7LYF3)
- Escherichia coli O81 (strain ED1a): idi (B7MZ42)
- Escherichia coli O9:H4 (strain HS): idi (A8A430)
- Frankia alni (strain DSM 45986 / CECT 9034 / ACN14a): idi (Q0RBQ7)
- Geobacillus sp. (strain WCH70): fni (C5D3G3)
- Gibberella zeae (strain ATCC MYA-4620 / CBS 123657 / FGSC 9075 / NRRL 31084 / PH-1) (Wheat head blight fungus) (Fusarium graminearum): IDI1 (I1RZ92)
- Haloarcula marismortui (strain ATCC 43049 / DSM 3752 / JCM 8966 / VKM B-1809) (Halobacterium marismortui): idi (Q5UX45)
- Halobacterium salinarum (strain ATCC 700922 / JCM 11081 / NRC-1) (Halobacterium halobium): fni (Q9HHE4), idi (Q9HP40)
- Halorhodospira halophila (strain DSM 244 / SL1) (Ectothiorhodospira halophila (strain DSM 244 / SL1)): idi (A1WXH5)
- Homo sapiens (Human): IDI1 (Q13907), IDI2 (Q9BXS1)
- Hydrogenovibrio crunogenus (strain DSM 25203 / XCL-2) (Thiomicrospira crunogena): fni (Q31EW3)
- Ignicoccus hospitalis (strain KIN4/I / DSM 18386 / JCM 14125): fni (A8AAN4)
- Jannaschia sp. (strain CCS1): idi (Q28W27)
- Kitasatospora griseola (Streptomyces griseolosporeus): fni (Q9KWF6)
- Klebsiella pneumoniae subsp. pneumoniae (strain ATCC 700721 / MGH 78578): idi (A6TDP3)
- Klebsiella variicola (strain 342) (Klebsiella pneumoniae): idi (B5XUF5)
- Kocuria rhizophila (strain ATCC 9341 / DSM 348 / NBRC 103217 / DC2201): idi (B2GFH1)
- Lacticaseibacillus casei (strain BL23) (Lactobacillus casei): fni (B3WEJ5)
- Lacticaseibacillus paracasei (strain ATCC 334 / BCRC 17002 / CCUG 31169 / CIP 107868 / KCTC 3260 / NRRL B-441) (Lactobacillus paracasei): fni (Q038V3)
- Lactiplantibacillus plantarum (strain ATCC BAA-793 / NCIMB 8826 / WCFS1) (Lactobacillus plantarum): fni (Q88WB6)
- Lactococcus lactis subsp. lactis (strain IL1403) (Streptococcus lactis): fni (Q9CIF5)
- Latilactobacillus sakei subsp. sakei (strain 23K) (Lactobacillus sakei subsp. sakei): fni (Q38X74)
- Legionella pneumophila (strain Corby): fni (A5IDN6)
- Legionella pneumophila (strain Lens): fni (Q5WUY8)
- Legionella pneumophila (strain Paris): fni (Q5X3K0)
- Legionella pneumophila subsp. pneumophila (strain Philadelphia 1 / ATCC 33152 / DSM 7513): fni (Q5ZTV7)
- Leifsonia xyli subsp. xyli (strain CTCB07): idi (Q6AC73)
- Levilactobacillus brevis (strain ATCC 367 / BCRC 12310 / CIP 105137 / JCM 1170 / LMG 11437 / NCIMB 947 / NCTC 947) (Lactobacillus brevis): fni (Q03S19)
- Limosilactobacillus reuteri (strain DSM 20016) (Lactobacillus reuteri): fni (A5VK00)
- Limosilactobacillus reuteri subsp. reuteri (strain JCM 1112) (Lactobacillus reuteri): fni (B2G7E3)
- Listeria innocua serovar 6a (strain ATCC BAA-680 / CLIP 11262): fni (Q92BX2)
- Listeria monocytogenes serotype 4a (strain HCC23): fni (B8DFU4)
- Listeria monocytogenes serotype 4b (strain CLIP80459): fni (C1L2T9)
- Listeria monocytogenes serotype 4b (strain F2365): fni (Q71ZT7)
- Listeria monocytogenes serovar 1/2a (strain ATCC BAA-679 / EGD-e): fni (Q8Y7A5)
- Listeria welshimeri serovar 6b (strain ATCC 35897 / DSM 20650 / CCUG 15529 / CIP 8149 / NCTC 11857 / SLCC 5334 / V8): fni (A0AII5)
- Macaca fascicularis (Crab-eating macaque) (Cynomolgus monkey): IDI1 (Q4R4W5)
- Mesocricetus auratus (Golden hamster): IDI1 (O35586)
- Mesorhizobium japonicum (strain LMG 29417 / CECT 9101 / MAFF 303099) (Mesorhizobium loti (strain MAFF 303099)): fni (Q989L5)
- Metallosphaera sedula (strain ATCC 51363 / DSM 5348 / JCM 9185 / NBRC 15509 / TH2): fni (A4YIM3)
- Methanocaldococcus jannaschii (strain ATCC 43067 / DSM 2661 / JAL-1 / JCM 10045 / NBRC 100440) (Methanococcus jannaschii): fni (Q58272)
- Methanococcoides burtonii (strain DSM 6242 / NBRC 107633 / OCM 468 / ACE-M): fni (Q12TH8)
- Methanococcus aeolicus (strain ATCC BAA-1280 / DSM 17508 / OCM 812 / Nankai-3): fni (A6UW89)
- Methanococcus maripaludis (strain DSM 14266 / JCM 13030 / NBRC 101832 / S2 / LL): fni (Q6M174)
- Methanopyrus kandleri (strain AV19 / DSM 6324 / JCM 9639 / NBRC 100938): fni (Q8TX99)
- Methanoregula boonei (strain DSM 21154 / JCM 14090 / 6A8): fni (A7IAG4)
- Methanosarcina acetivorans (strain ATCC 35395 / DSM 2834 / JCM 12185 / C2A): fni (Q8TT35)
- Methanosarcina barkeri (strain Fusaro / DSM 804): fni (Q46CL4)
- Methanosarcina mazei (strain ATCC BAA-159 / DSM 3647 / Goe1 / Go1 / JCM 11833 / OCM 88) (Methanosarcina frisia): fni (Q8PW37)
- Methanothermobacter thermautotrophicus (strain ATCC 29096 / DSM 1053 / JCM 10044 / NBRC 100330 / Delta H) (Methanobacterium thermoautotrophicum): fni (O26154)
- Methanothrix thermoacetophila (strain DSM 6194 / JCM 14653 / NBRC 101360 / PT) (Methanosaeta thermophila): fni (A0B6E1)
- Moorella thermoacetica (strain ATCC 39073 / JCM 9320): fni (Q2RIU8)
- Mus musculus (Mouse): Idi1 (P58044), Idi2 (Q8BFZ6)
- Mycobacterium bovis (strain ATCC BAA-935 / AF2122/97): idi (Q7VEU0)
- Mycobacterium bovis (strain BCG / Pasteur 1173P2): idi (A1KJG2)
- Mycobacterium bovis (strain BCG / Tokyo 172 / ATCC 35737 / TMC 1019): idi (C1AP18)
- Mycobacterium marinum (strain ATCC BAA-535 / M): fni (B2HGA4)
- Mycobacterium tuberculosis (strain ATCC 25177 / H37Ra): idi (A5U3A5)
- Mycobacterium tuberculosis (strain ATCC 25618 / H37Rv): idi (P9WKK5)
- Mycobacterium tuberculosis (strain CDC 1551 / Oshkosh): idi (P9WKK4)
- Mycobacterium ulcerans (strain Agy99): fni (A0PL81)
- Mycolicibacterium gilvum (strain PYR-GCK) (Mycobacterium gilvum (strain PYR-GCK)): fni (A4TE63)
- Mycolicibacterium vanbaalenii (strain DSM 7251 / JCM 13017 / BCRC 16820 / KCTC 9966 / NRRL B-24157 / PYR-1) (Mycobacterium vanbaalenii): fni (A1T741), idi (A1T5G2)
- Natronomonas pharaonis (strain ATCC 35678 / DSM 2160 / CIP 103997 / JCM 8858 / NBRC 14720 / NCIMB 2260 / Gabara) (Halobacterium pharaonis): fni (Q3IUB0)
- Nocardia farcinica (strain IFM 10152): fni (Q5YXN4), idi (Q5YYB6)
- Nostoc sp. (strain PCC 7120 / SAG 25.82 / UTEX 2576): fni (Q8YNH4)
- Oceanobacillus iheyensis (strain DSM 14371 / CIP 107618 / JCM 11309 / KCTC 3954 / HTE831): fni (Q8EST0)
- Paenarthrobacter aurescens (strain TC1): idi (A1R1M6)
- Paracoccus zeaxanthinifaciens: fni (Q8L1I4)
- Pectobacterium atrosepticum (strain SCRI 1043 / ATCC BAA-672) (Erwinia carotovora subsp. atroseptica): idi (Q6D3F5)
- Pelodictyon phaeoclathratiforme (strain DSM 5477 / BU-1): fni (B4SCG2)
- Phaffia rhodozyma (Yeast) (Xanthophyllomyces dendrorhous): IDI (O42641)
- Photobacterium profundum (strain SS9): idi (Q6LUX5)
- Photorhabdus laumondii subsp. laumondii (strain DSM 15139 / CIP 105565 / TT01) (Photorhabdus luminescens subsp. laumondii): idi1 (Q7N1V4), idi2 (Q7N0A6)
- Picrophilus torridus (strain ATCC 700027 / DSM 9790 / JCM 10055 / NBRC 100828 / KAW 2/3): fni (Q6L1S1)
- Pongo abelii (Sumatran orangutan) (Pongo pygmaeus abelii): IDI1 (Q5R8R6)
- Pseudescherichia vulneris (Escherichia vulneris): fni (Q01335)
- Pyrobaculum aerophilum (strain ATCC 51768 / DSM 7523 / JCM 9630 / CIP 104966 / NBRC 100827 / IM2): fni (Q8ZYF6)
- Pyrobaculum arsenaticum (strain DSM 13514 / JCM 11321 / PZ6): fni (A4WH01)
- Pyrobaculum islandicum (strain DSM 4184 / JCM 9189 / GEO3): fni (A1RTI3)
- Pyrobaculum neutrophilum (strain DSM 2338 / JCM 9278 / NBRC 100436 / V24Sta) (Thermoproteus neutrophilus): fni (B1YA32)
- Pyrococcus abyssi (strain GE5 / Orsay): fni (Q9UZS9)
- Pyrococcus furiosus (strain ATCC 43587 / DSM 3638 / JCM 8422 / Vc1): fni (Q8U2H9)
- Pyrococcus horikoshii (strain ATCC 700860 / DSM 12428 / JCM 9974 / NBRC 100139 / OT-3): fni (O58893)
- Rattus norvegicus (Rat): Idi1 (O35760)
- Rhizobium rhizogenes (Agrobacterium rhizogenes): idi (Q9KWD1)
- Rhodobacter capsulatus (strain ATCC BAA-309 / NBRC 16581 / SB1003): idi (P26173)
- Rickettsia africae (strain ESF-5): fni (C3PNP9)
- Rickettsia akari (strain Hartford): fni (A8GNY6)
- Rickettsia bellii (strain OSU 85-389): fni (A8GWR2)
- Rickettsia bellii (strain RML369-C): fni (Q1RIK2)
- Rickettsia canadensis (strain McKiel): fni (A8EYM2)
- Rickettsia conorii (strain ATCC VR-613 / Malish 7): fni (Q92HM7)
- Rickettsia felis (strain ATCC VR-1525 / URRWXCal2) (Rickettsia azadi): fni (Q4ULD7)
- Rickettsia peacockii (strain Rustic): fni (C4K1D6)
- Rickettsia prowazekii (strain Madrid E): fni (Q9ZD90)
- Rickettsia rickettsii (strain Iowa): fni (B0BXY6)
- Rickettsia rickettsii (strain Sheila Smith): fni (A8GSH4)
- Rickettsia typhi (strain ATCC VR-144 / Wilmington): fni (Q68WS6)
- Roseobacter denitrificans (strain ATCC 33942 / OCh 114) (Erythrobacter sp. (strain OCh 114)) (Roseobacter denitrificans): idi (Q16DR2)
- Ruegeria pomeroyi (strain ATCC 700808 / DSM 15171 / DSS-3) (Silicibacter pomeroyi): idi (Q5LWT6)
- Saccharolobus islandicus (strain L.S.2.15 / Lassen #1) (Sulfolobus islandicus): fni (C3MJQ6)
- Saccharolobus islandicus (strain M.14.25 / Kamchatka #1) (Sulfolobus islandicus): fni (C3MZ14)
- Saccharolobus islandicus (strain M.16.27) (Sulfolobus islandicus): fni (C3N063)
- Saccharolobus islandicus (strain M.16.4 / Kamchatka #3) (Sulfolobus islandicus): fni (C4KJA2)
- Saccharolobus islandicus (strain Y.G.57.14 / Yellowstone #1) (Sulfolobus islandicus): fni (C3N8S7)
- Saccharolobus islandicus (strain Y.N.15.51 / Yellowstone #2) (Sulfolobus islandicus): fni (C3NMP1)
- Saccharolobus shibatae (strain ATCC 51178 / DSM 5389 / JCM 8931 / NBRC 15437 / B12) (Sulfolobus shibatae): fni (P61615)
- Saccharolobus solfataricus (strain ATCC 35092 / DSM 1617 / JCM 11322 / P2) (Sulfolobus solfataricus): fni (P95997)
- Saccharomyces cerevisiae (strain ATCC 204508 / S288c) (Baker's yeast): IDI1 (P15496)
- Saccharopolyspora erythraea (strain ATCC 11635 / DSM 40517 / JCM 4748 / NBRC 13426 / NCIMB 8594 / NRRL 2338): idi (A4FK76)
- Salmonella agona (strain SL483): idi (B5F5G3)
- Salmonella arizonae (strain ATCC BAA-731 / CDC346-86 / RSK2980): idi (A9MRI5)
- Salmonella choleraesuis (strain SC-B67): idi (Q57K77)
- Salmonella dublin (strain CT_02021853): idi (B5FUF2)
- Salmonella enteritidis PT4 (strain P125109): idi (B5QXG6)
- Salmonella gallinarum (strain 287/91 / NCTC 13346): idi (B5RE00)
- Salmonella heidelberg (strain SL476): idi (B4TGV9)
- Salmonella newport (strain SL254): idi (B4T534)
- Salmonella paratyphi A (strain AKU_12601): idi (B5BFK4)
- Salmonella paratyphi A (strain ATCC 9150 / SARB42): idi (Q5PL31)
- Salmonella paratyphi B (strain ATCC BAA-1250 / SPB7): idi (A9N3L5)
- Salmonella paratyphi C (strain RKS4594): idi (C0PY11)
- Salmonella schwarzengrund (strain CVM19633): idi (B4TUQ7)
- Salmonella typhi: idi (Q8Z3X9)
- Salmonella typhimurium (strain LT2 / SGSC1412 / ATCC 700720): idi (Q8ZM82)
- Schizosaccharomyces pombe (strain 972 / ATCC 24843) (Fission yeast): idi1 (Q10132)
- Serratia proteamaculans (strain 568): idi (A8GDW2)
- Shigella boydii serotype 18 (strain CDC 3083-94 / BS512): idi (B2U0Q6)
- Shigella boydii serotype 4 (strain Sb227): idi (Q31WF1)
- Shigella dysenteriae serotype 1 (strain Sd197): idi (Q32BV2)
- Shigella flexneri: idi (Q83MJ9)
- Shigella flexneri serotype 5b (strain 8401): idi (Q0T107)
- Shigella sonnei (strain Ss046): idi (Q3YXY0)
- Staphylococcus aureus: fni (P58052)
- Staphylococcus aureus (strain COL): fni (Q5HDL0)
- Staphylococcus aureus (strain JH1): fni (A6U473)
- Staphylococcus aureus (strain JH9): fni (A5IVC7)
- Staphylococcus aureus (strain MRSA252): fni (Q6GE88)
- Staphylococcus aureus (strain MSSA476): fni (Q6G6X4)
- Staphylococcus aureus (strain MW2): fni (Q8NV55)
- Staphylococcus aureus (strain Mu3 / ATCC 700698): fni (A7X5W0)
- Staphylococcus aureus (strain Mu50 / ATCC 700699): fni (P65102)
- Staphylococcus aureus (strain N315): fni (P99172)
- Staphylococcus aureus (strain NCTC 8325 / PS 47): fni (Q2FVR9)
- Staphylococcus aureus (strain Newman): fni (A6QJI7)
- Staphylococcus aureus (strain USA300 / TCH1516): fni (A8Z536)
- Staphylococcus aureus (strain USA300): fni (Q2FEF1)
- Staphylococcus aureus (strain bovine RF122 / ET3-1): fni (Q2YYY9)
- Staphylococcus epidermidis (strain ATCC 12228 / FDA PCI 1200): fni (Q8CRB6)
- Staphylococcus epidermidis (strain ATCC 35984 / DSM 28319 / BCRC 17069 / CCUG 31568 / BM 3577 / RP62A): fni (Q5HLP8)
- Staphylococcus haemolyticus (strain JCSC1435): fni (Q4L8K4)
- Staphylococcus saprophyticus subsp. saprophyticus (strain ATCC 15305 / DSM 20229 / NCIMB 8711 / NCTC 7292 / S-41): fni (Q49ZS3)
- Streptococcus gordonii (strain Challis / ATCC 35105 / BCRC 15272 / CH1 / DL1 / V288): fni (A8AUV1)
- Streptococcus mutans serotype c (strain ATCC 700610 / UA159): fni (Q8DUI9)
- Streptococcus pneumoniae (strain 70585): fni (C1C5C3)
- Streptococcus pneumoniae (strain ATCC 700669 / Spain 23F-1): fni (B8ZLF5)
- Streptococcus pneumoniae (strain ATCC BAA-255 / R6): fni (Q8DR48)
- Streptococcus pneumoniae (strain CGSP14): fni (B2ILS5)
- Streptococcus pneumoniae serotype 2 (strain D39 / NCTC 7466): fni (Q04M86)
- Streptococcus pneumoniae serotype 4 (strain ATCC BAA-334 / TIGR4): fni (Q97SH8)
- Streptococcus pyogenes serotype M1: fni (P65103)
- Streptococcus pyogenes serotype M18 (strain MGAS8232): fni (P65105)
- Streptococcus pyogenes serotype M28 (strain MGAS6180): fni (Q48U28)
- Streptococcus pyogenes serotype M3 (strain ATCC BAA-595 / MGAS315): fni (P0DB80)
- Streptococcus pyogenes serotype M3 (strain SSI-1): fni (P0DB81)
- Streptococcus pyogenes serotype M6 (strain ATCC BAA-946 / MGAS10394): fni (Q5XCM6)
- Streptomyces avermitilis (strain ATCC 31267 / DSM 46492 / JCM 5070 / NBRC 14893 / NCIMB 12804 / NRRL 8165 / MA-4680): idi (Q82MJ7)
- Streptomyces coelicolor (strain ATCC BAA-471 / A3(2) / M145): idi (Q9X7Q6)
- Streptomyces griseus subsp. griseus (strain JCM 4626 / CBS 651.72 / NBRC 13350 / KCC S-0626 / ISP 5235): idi (B1VTW2)
- Streptomyces sp. (strain CL190): fni (Q9KWG2)
- Stutzerimonas stutzeri (strain A1501) (Pseudomonas stutzeri): fni (A4VR98)
- Sulfurisphaera tokodaii (strain DSM 16993 / JCM 10545 / NBRC 100140 / 7) (Sulfolobus tokodaii): fni (Q96YW9)
- Symbiobacterium thermophilum (strain DSM 24528 / JCM 14929 / IAM 14863 / T): fni (Q67NT4)
- Synechococcus sp. (strain ATCC 27144 / PCC 6301 / SAUG 1402/1) (Anacystis nidulans): fni (Q5N019)
- Synechocystis sp. (strain ATCC 27184 / PCC 6803 / Kazusa): fni (P74287)
- Thermococcus kodakarensis (strain ATCC BAA-918 / JCM 12380 / KOD1) (Pyrococcus kodakaraensis (strain KOD1)): fni (Q76CZ1)
- Thermococcus onnurineus (strain NA1): fni (B6YST3)
- Thermococcus sibiricus (strain DSM 12597 / MM 739): fni (C6A3U0)
- Thermoplasma acidophilum (strain ATCC 25905 / DSM 1728 / JCM 9062 / NBRC 15155 / AMRC-C165): fni (Q9HLX2)
- Thermoplasma volcanium (strain ATCC 51530 / DSM 4299 / JCM 9571 / NBRC 15438 / GSS1): fni (Q97CC2)
- Thermosynechococcus vestitus (strain NIES-2133 / IAM M-273 / BP-1): fni (Q8DJ26)
- Thermus thermophilus (strain ATCC BAA-163 / DSM 7039 / HB27): fni (Q746I8)
- Trichormus variabilis (strain ATCC 29413 / PCC 7937) (Anabaena variabilis): fni (Q3MAB0)
- Vibrio campbellii (strain ATCC BAA-1116): fni (A7N787)
- Vibrio parahaemolyticus serotype O3:K6 (strain RIMD 2210633): fni (Q87JH5)
- Xanthobacter versatilis: fni (A7IMW3)

This is EC 5.3.3.2, isopentenyl-diphosphate Delta-isomerase.
Other names: IPP isomerase; isopentenylpyrophosphate Delta-isomerase; isopentenylpyrophosphate isomerase; methylbutenylpyrophosphate isomerase
Class: Isomerases (EC 5.-.-.-) > Intramolecular oxidoreductases (EC 5.3.-.-) > Transposing C=C bonds (EC 5.3.3.-)
